MNXR100066: Glycine cleavage complex lipoamide mitochondrial

Reaction: (R)-lipoamide + NADH + H(+) = (R)-dihydrolipoamide + NAD(+)
Mass and charge balanced.
Compounds:
- (R)-lipoamide (MNXM1024; chebi:83094), C8H15NOS2, charge 0, SMILES NC(=O)CCCC[C@@H]1CCSS1
- NADH (MNXM10; chebi:57945), C21H27N7O14P2, charge -2, SMILES NC(=O)C1=CN([C@@H]2O[C@H](COP(=O)([O-])OP(=O)([O-])OC[C@H]3O[C@@H](N4C=NC5=C4N=CN=C5N)[C@H](O)[C@@H]3O)[C@@H](O)[C@H]2O)C=CC1
- H(+) (MNXM1; mnx:PROTON), H, charge 1, SMILES [H+]
- (R)-dihydrolipoamide (MNXM1277; chebi:43711), C8H17NOS2, charge 0, SMILES NC(=O)CCCC[C@@H](S)CCS
- NAD(+) (MNXM8; chebi:57540), C21H26N7O14P2, charge -1, SMILES NC(=O)C1=CC=C[N+]([C@@H]2O[C@H](COP(=O)([O-])OP(=O)([O-])OC[C@H]3O[C@@H](N4C=NC5=C4N=CN=C5N)[C@H](O)[C@@H]3O)[C@@H](O)[C@H]2O)=C1
EC numbers: 1.6.2.6 (leghemoglobin reductase); 1.8.1; 1.8.1.4 (dihydrolipoyl dehydrogenase)

The same reaction in each source database:
- BiGG GCC2cm (Glycine cleavage complex lipoamide mitochondrial): H+ + Lipoamide C8H15NOS2 + Nicotinamide adenine dinucleotide - reduced = Dihydrolipoamide C8H17NOS2 + Nicotinamide adenine dinucleotide
- BiGG PDHcr (Pyruvate dehydrogenase (dihydrolipoamide dehydrogenase) reversible): H+ + Nicotinamide adenine dinucleotide - reduced + Lipoamide C8H15NOS2 = Nicotinamide adenine dinucleotide + Dihydrolipoamide C8H17NOS2
- BiGG PDHe3hr (Dihydrolipoamide dehydrogenase (E3), chloroplast): H+ + Lipoamide C8H15NOS2 + Nicotinamide adenine dinucleotide - reduced = Dihydrolipoamide C8H17NOS2 + Nicotinamide adenine dinucleotide
- KEGG R01698 (dihydrolipoamide:NAD+ oxidoreductase): Dihydrolipoamide + NAD+ <=> Lipoamide + NADH + H+
- MetaCyc RXN-18331: dihydrolipoamide + NAD+ <=> lipoamide + NADH + H+
- Rhea 33059: (R)-dihydrolipoamide + NAD(+) = (R)-lipoamide + NADH + H(+)
- SABIO-RK 60: NAD+ + Dihydrolipoamide = NADH + H+ + Lipoamide
- ModelSEED rxn01241 (Dihydrolipoamide:NAD+ oxidoreductase; Diaphorase; Dihydrolipoamide dehydrogenase; Dihydrolipoyl dehydrogenase; E3 component of alpha-ketoacid dehydrogenase complexes; Lipoamide reductase (NADH); Lipoyl dehydrogenase; Pyruvate dehydrogenase (dihydrolipoamide dehydrogenase) reversible; R01698; glycine-cleavage complex (lipoamide); lipoamide dehydrogenase component of PDH complex; pyruvate dehydrogenase (dihydrolipoamide dehydrogenase)): NAD + Dihydrolipoamide = NADH + H+ + Lipoamide
- ModelSEED rxn27791 (Dihydrolipoamide dehydrogenase; DIHYDLIPOXN-RXN.d; Diaphorase; Dihydrolipoamide:NAD+ oxidoreductase; Dihydrolipoyl dehydrogenase; E3 component of alpha-ketoacid dehydrogenase complexes; Lipoamide reductase (NADH); Lipoyl dehydrogenase; Pyruvate dehydrogenase (dihydrolipoamide dehydrogenase) reversible; glycine-cleavage complex (lipoamide); lipoamide dehydrogenase component of PDH complex; pyruvate dehydrogenase (dihydrolipoamide dehydrogenase)): NAD + Dihydrolipoamide = NADH + H+ + Lipoamide
- ModelSEED rxn27792 (Dihydrolipoamide dehydrogenase; DIHYDLIPOXN-RXN.m; Diaphorase; Dihydrolipoamide:NAD+ oxidoreductase; Dihydrolipoyl dehydrogenase; E3 component of alpha-ketoacid dehydrogenase complexes; Lipoamide reductase (NADH); Lipoyl dehydrogenase; Pyruvate dehydrogenase (dihydrolipoamide dehydrogenase) reversible; glycine-cleavage complex (lipoamide); lipoamide dehydrogenase component of PDH complex; pyruvate dehydrogenase (dihydrolipoamide dehydrogenase)): NAD + Dihydrolipoamide = NADH + H+ + Lipoamide
- ModelSEED rxn38078 (Dihydrolipoamide dehydrogenase; DIHYDLIPOXN-RXN.r; Diaphorase; Dihydrolipoamide:NAD+ oxidoreductase; Dihydrolipoyl dehydrogenase; E3 component of alpha-ketoacid dehydrogenase complexes; Lipoamide reductase (NADH); Lipoyl dehydrogenase; Pyruvate dehydrogenase (dihydrolipoamide dehydrogenase) reversible; glycine-cleavage complex (lipoamide); lipoamide dehydrogenase component of PDH complex; pyruvate dehydrogenase (dihydrolipoamide dehydrogenase)): NAD + Dihydrolipoamide = NADH + H+ + Lipoamide
- VMH GCC2cm: Nicotinamide adenine dinucleotide + dihydrolipoamide => h + Nicotinamide adenine dinucleotide - reduced + lipoamide
- VMH PDHc: Nicotinamide adenine dinucleotide + dihydrolipoamide => h + Nicotinamide adenine dinucleotide - reduced + lipoamide
